EC 2.6.1.75: cysteine-conjugate transaminase

Class: Transferases (EC 2.-.-.-) > Transferring nitrogenous groups (EC 2.6.-.-) > Transaminases (EC 2.6.1.-)
Reaction catalysed:
- S-(4-bromophenyl)-L-cysteine + 2-oxoglutarate = 3-((4-bromophenyl)sulfanyl)-2-oxopropanoate + L-glutamate
Rhea reactions: S-(4-bromophenyl)-L-cysteine + 2-oxoglutarate = 3-((4-bromophenyl)sulfanyl)-2-oxopropanoate + L-glutamate (RHEA:13485)
Comments:
- A number of cysteine conjugates can also act.
